EC 3.1.26.6: ribonuclease IV (BRENDA)
Reaction: endonucleolytic cleavage of poly(A) to fragments terminated by 3'-hydroxy and 5'-phosphate groups
Class: Hydrolases > Acting on ester bonds > Endoribonucleases producing 5'-phosphomonoesters
Synonyms: endoribonuclease IV

Muller, W.E.G. Endoribonuclease IV. A poly(A)-specific ribonuclease from chick oviduct. 1. Purification of the enzyme (1976), Eur. J. Biochem., 70, 241-248.
Organisms: Gallus gallus
Reaction and mechanism: endonucleolytic cleavage of poly(A) to fragments terminated by 3'-hydroxy and 5'-phosphate groups (forms oligonucleotides with an average chain length of 10)
Natural substrates and products: RNA + H2O -> oligonucleotides (processing of nuclear RNA to mRNA; product: average chain length of 10, terminated by 3'-hydroxyl and 5'-phosphate groups)
Substrates and products: not: poly(C), poly(U), poly(G), double-stranded poly(A)*poly(U), DNA; poly(A) + H2O -> oligonucleotides (product: with an average chain length of 10, terminated by 3'-hydroxyl and 5'-phosphate groups)
Metals and ions: Mg2+ (optimum: 1 mM); Mn2+ (optimum: 0.5 mM, more effective than Mg2+)
Inhibitors (-): EDTA (presence of 2 mM EDTA results in total inhibition, under 0.2 mM: no effect)
Source tissue: oviduct
Molecular weight: 45000 Da (gel filtration)
pH optimum: 8.7
pH range: 7 (35% of optimum); 9.5 (40% of optimum)
Temperature optimum: 37 °C
Storage: -20°C, in solution 5, addition of 1 mg/ml albumin, after 6 months 30% of activity were lost
Purification: 15000fold, nearly to homogeneity

Muller, W.E.G.; Seibert, G.; Steffen, R.; Zahn, R.K. Endoribonuclease IV. 2. Further investigation on the specificity (1976), Eur. J. Biochem., 70, 249-258.
Organisms: Coturnix japonica, Gallus gallus
Protein: Quail [Coturnix japonica]
Reaction and mechanism: endonucleolytic cleavage of poly(A) to fragments terminated by 3'-hydroxy and 5'-phosphate groups (random cleavage) [Coturnix japonica]; endonucleolytic cleavage of poly(A) to fragments terminated by 3'-hydroxy and 5'-phosphate groups (forms oligonucleotides with an average chain length of 10) [Gallus gallus, Coturnix japonica]
Natural substrates and products: RNA + H2O -> oligonucleotides (product: average chain length of 10, terminated by 3'-hydroxyl and 5'-phosphate groups) [Coturnix japonica]; RNA + H2O -> oligonucleotides (cleavage of the poly(A)-tail of mRNA; product: average chain length of 10, terminated by 3'-hydroxyl and 5'-phosphate groups) [Gallus gallus]
Substrates and products: poly(A) + H2O -> oligonucleotides (product: with an average chain length of 10, terminated by 3'-hydroxyl and 5'-phosphate groups) [Gallus gallus, Coturnix japonica]
kcat: 28.3 s-1 for Poly(A) [Gallus gallus]
Localisation: nucleus [Coturnix japonica]
Source tissue: oviduct [Gallus gallus]
Molecular weight: 45000 Da [Gallus gallus, Coturnix japonica]

Bellemare, G.; Jordan, B.R.; Monier, R. Demonstration of a highly exposed region in Escherichia coli 5 s RNA by partial hydrolysis with ribonuclease IV and sheep kidney nuclease (1972), J. Mol. Biol., 71, 307-315.
Organisms: Escherichia coli
Natural substrates and products: RNA + H2O -> oligonucleotides (product: average chain length of 10, terminated by 3'-hydroxyl and 5'-phosphate groups)
Substrates and products: R17 RNA + H2O -> ?

Jacobson, A.B.; Spahr, P.F. Studies on the secondary structure of single-stranded RNA from the bacteriophage MS2. II Analysis of the RNase IV cleavage products (1977), J. Mol. Biol., 115, 279-294.
Organisms: Escherichia coli
Natural substrates and products: RNA + H2O -> oligonucleotides (product: average chain length of 10, terminated by 3'-hydroxyl and 5'-phosphate groups)
Substrates and products: MS2 RNA + H2O -> ?
Storage: -20°C, in water, retains full activity for 7 years

Spahr, P.F.; Gesteland, R.F. Specific cleavage of bacteriophage R17 RNA by an endonuclease isolated from E. coli MRE-600 (1968), Proc. Natl. Acad. Sci. USA, 59, 876-883.
Organisms: Escherichia coli
Natural substrates and products: RNA + H2O -> oligonucleotides (product: average chain length of 10, terminated by 3'-hydroxyl and 5'-phosphate groups)
Substrates and products: R17 RNA + H2O -> ?
Metals and ions: does not require divalent cations